Category: Network forming collagens
Organism: Homo sapiens
Source: HGNC, mainclass

Members (9):
1. COL10A1, COL4A1, COL4A2, COL4A3, COL4A4, COL4A5, COL4A6, COL8A1, COL8A2